Conservation of signalling pathway proteins in Myxococcaceae
A Genomic Survey of Signalling in the Myxococcaceae. David E. Whitworth, et al. Microorganisms. 2020 Nov;8(11):1739. PMC7694542, F3

Conservation of signalling pathway proteins in Myxococcaceae. Regulatory proteins are shown as ovals. Positive regulation is shown with pointed arrows, and negative regulation with blunt-headed arrows. (A) Carotenoid production. In the dark (top), CarQ is held inactive by CarR, while CarA and CarH repress expression of the constitutively active crt promoter. In the light (bottom), CarH is directly inactivated while CarF inactivates CarR, releasing CarQ to direct transcription of carQRS, producing CarS which binds to CarA, relieving repression of the crt genes, which encode enzymes for the biosynthesis of carotenoids (lycopene shown as an example). (B) Fruiting body formation. Gene products work together in modules (dark grey boxes). Starvation triggers the production of the secondary messengers c-di-GMP and (p)ppGpp and activates the EBP (enhancer binding protein) cascade and the Mrp module. The A-signalling, C-signalling, FruA and Nla24/DmxB modules are stimulated by secondary messengers and regulatory modules. Various ‘development timer’ proteins regulate the timing of fruiting, and the DevTRS/CRISPR module modulates the timing of sporulation. ‘Other’ proteins regulate fruiting, but their relationship to other modules is not clear. (C) Quorum signalling. Four common Gram-negative bacterial quorum signals (AI-I, AI-II, CAI-I and HAI-I), and their corresponding synthase and receptor/regulator proteins, are shown. Also shown is the quorum-quenching AHL acylase, PvdQ. Whether regulatory proteins are core, conserved, or dispensable, is indicated based on their pattern of evolutionary conservation. Core proteins are found at a constant number per genome across the Myxococcaceae and are highlighted in bold text. Conserved proteins are found in all groups of Myxococcaceal genomes, but in variable numbers, and are indicated with a pale grey background and dashed outline. Dispensable proteins are absent from some groups of Myxococcaeal genomes and are shown with a transparent background, and grey text.

Text mining of the figure suggests these Homo sapiens genes: CARF, ACTB, EBP
